unm_tx239 (ZFIN:ZDB-GENE-070117-492)
Organism: Danio rerio
Type: Gene Ontology causal activity model

Annotated activities:
- ZDB-GENE-070117-492 acts causally upstream of or within chondrocyte differentiation [mutant phenotype: PMID 9007254]